Gins3 mouse PMID:35603789
GO-CAM causal activity model. Organism: Mus musculus.

Activities:
1. activity of Gins3 [mutant phenotype: PMID 35603789]
   occurs in: embryo [PMID 35603789]
   is causally upstream of or within multicellular organism growth [mutant phenotype: PMID 35603789]
2. activity of Gins3 [mutant phenotype: PMID 35603789]
   occurs in: embryo [PMID 35603789]
   is causally upstream of or within cellular senescence [mutant phenotype: PMID 35603789]
3. activity of Gins3 [mutant phenotype: PMID 35603789]
   occurs in: embryonic fibroblast [PMID 35603789]
   is causally upstream of or within cellular senescence [mutant phenotype: PMID 35603789]
4. activity of Gins3 [mutant phenotype: PMID 35603789]
   occurs in: embryonic fibroblast [PMID 35603789]
   is causally upstream of or within DNA replication [mutant phenotype: PMID 35603789]
5. activity of Gins3 [mutant phenotype: PMID 35603789]
   is causally upstream of or within embryo development [mutant phenotype: PMID 35603789]

Gene products: Gins3